Photosynthesis in Arabidopsis thaliana (Mouse-ear cress)

Class: Energy metabolism

Member: Ferredoxin--NADP reductase, leaf isozyme 1, chloroplastic, gene LFNR1 (At5g66190), UniProt Q9FKW6, EC 1.18.1.2
  2 reduced [2Fe-2S]-[ferredoxin] + NADP(+) + H(+) = 2 oxidized [2Fe-2S]-[ferredoxin] + NADPH [RHEA:20125]
  Cofactors: FAD
  Location: Plastid, chloroplast stroma. Plastid, chloroplast thylakoid membrane; Peripheral membrane protein; Stromal side
  Function: Plays a key role in regulating the relative amounts of cyclic and non-cyclic electron flow to meet the demands of the plant for ATP and reducing power (PubMed:17335513, Ref.8). Probable electron donor required for the MgProto monomethylester (MgProtoME) cyclase complex reaction to form protochlorophyllide, thus connecting chlorophyll synthesis with photosynthetic activity (PubMed:29443418).
  Evidence for the pathway: experimental
Member: Ferredoxin--NADP reductase, leaf isozyme 2, chloroplastic, gene LFNR2 (At1g20020), UniProt Q8W493, EC 1.18.1.2
  2 reduced [2Fe-2S]-[ferredoxin] + NADP(+) + H(+) = 2 oxidized [2Fe-2S]-[ferredoxin] + NADPH [RHEA:20125]
  Cofactors: FAD
  Location: Plastid, chloroplast stroma. Plastid, chloroplast thylakoid membrane; Peripheral membrane protein; Stromal side
  Function: Plays a key role in regulating the relative amounts of cyclic and non-cyclic electron flow to meet the demands of the plant for ATP and reducing power.
  Evidence for the pathway: experimental
